Left side:
- 2-aminopropan-1-ol [2-aminopropan-1-ol(1+)]: CHEBI:195439; formula C3H10NO, charge 1; SMILES CC([NH3+])CO
- NAD(+) [NAD(1−)]: CHEBI:57540; formula C21H26N7O14P2, charge -1; SMILES NC(=O)c1ccc[n+]([C@@H]2O[C@H](COP(=O)([O-])OP(=O)([O-])OC[C@H]3O[C@@H](n4cnc5c(N)ncnc54)[C@H](O)[C@@H]3O)[C@@H](O)[C@H]2O)c1
- H2O [water]: CHEBI:15377; formula H2O, charge 0; SMILES O
Right side:
- hydroxyacetone: CHEBI:27957; formula C3H6O2, charge 0; SMILES CC(=O)CO
- NH4(+) [ammonium]: CHEBI:28938; formula H4N, charge 1; SMILES [NH4+]
- NADH [NADH(2−)]: CHEBI:57945; formula C21H27N7O14P2, charge -2; SMILES NC(=O)C1=CN([C@@H]2O[C@H](COP(=O)([O-])OP(=O)([O-])OC[C@H]3O[C@@H](n4cnc5c(N)ncnc54)[C@H](O)[C@@H]3O)[C@@H](O)[C@H]2O)C=CC1
- H(+) [hydron]: CHEBI:15378; formula H, charge 1; SMILES [H+]
Reaction SMILES (left to right): CC([NH3+])CO.NC(=O)C1=CC=C[N+]([C@@H]2O[C@H](COP(=O)([O-])OP(=O)([O-])OC[C@H]3O[C@@H](N4C=NC5=C4N=CN=C5N)[C@H](O)[C@@H]3O)[C@@H](O)[C@H]2O)=C1.[H]O[H]>>CC(=O)CO.[H][N+]([H])([H])[H].NC(=O)C1=CN([C@@H]2O[C@H](COP(=O)([O-])OP(=O)([O-])OC[C@H]3O[C@@H](N4C=NC5=C4N=CN=C5N)[C@H](O)[C@@H]3O)[C@@H](O)[C@H]2O)C=CC1.[H+]
Status: approved, chemically balanced.

Enzymes curated in Swiss-Prot (1 proteins, 1 organisms):
- Streptomyces virginiae (Streptomyces cinnamonensis): ADK75_29445, Amine dehydrogenase (A0A0L8M630; experimental)

These participants make up RHEA:76795: 2-aminopropan-1-ol + NAD(+) + H2O = hydroxyacetone + NH4(+) + NADH + H(+)
Comment: Published in: Itoh, N., Yachi, C. and Kudome, T. Determining a novel NAD+-dependent amine dehydrogenase with a broad substrate range from Streptomyces virginiae IFO 12827: purification and characterization. Journal of Molecular Catalysis B: Enzymatic 10 (2000) 281–290. DOI:10.1016/S1381-1177(00)00111-9
